A KEGG ortholog group

## Pathways
- Motor proteins (map04814)

## Functional classification
- KEGG Orthology (KO) > Brite Hierarchies > Protein families: signaling and cellular processes > Cytoskeleton proteins
- KEGG Orthology (KO) > Brite Hierarchies > Protein families: signaling and cellular processes > Domain-containing proteins not elsewhere classified
- Cytoskeleton proteins > Eukaryotic cytoskeleton proteins > Microtubules > Tubulin-binding proteins > Kinesins
- Domain-containing proteins not elsewhere classified > Phox homology (PX) domain-containing proteins > Sorting nexins

This ortholog is kinesin family member 16B.
KEGG ortholog K17916
Symbol: KIF16B, SNX23

## Genes in model organisms
- Homo sapiens (human): KIF16B
- Mus musculus (house mouse): Kif16b
- Drosophila melanogaster (fruit fly): Klp98A
- Rattus norvegicus (rat): Kif16b
- Danio rerio (zebrafish): kif16ba, kif16bb

## Cross-references
- GO: 0003777

## References
- Hoepfner S et al. Modulation of receptor recycling and degradation by the endosomal kinesin KIF16B. Cell 121:437-50 (2005) PMID:15882625
- Seet LF and Hong W. The Phox (PX) domain proteins and membrane traffic. Biochim Biophys Acta 1761:878-96 (2006) PMID:16782399
